Data on one enzyme class from the literature (BRENDA)
Reaction: UDP-glucose + 1,2-dihydroxy-9,10-anthraquinone = UDP + 1-hydroxy-2-(beta-D-glucosyloxy)-9,10-anthraquinone
Reaction and mechanism in Kitasatospora aureofaciens: UDP-glucose + 1,2-dihydroxy-9,10-anthraquinone = UDP + 1-hydroxy-2-(beta-D-glucosyloxy)-9,10-anthraquinone (mechanism) [Mateju 1979]
Substrates and products in Kitasatospora aureofaciens: UDP-glucose + 1,4-dihydroxy-9,10-anthraquinone -> UDP + 1-hydroxy-4-(beta-D-glucosyloxy)-9,10-anthraquinone (7% of the activity with 1,2-dihydroxy-9,10-anthraquinone) [Mateju 1979]; UDP-glucose + 1,5-dihydroxy-9,10-anthraquinone -> UDP + 1-hydroxy-5-(beta-D-glucosyloxy)-9,10-anthraquinone (2% of the activity with 1,2-dihydroxy-9,10-anthraquinone) [Mateju 1979]; UDP-glucose + alizarin -> UDP + 1-hydroxy-2-(beta-D-glucosyloxy)-9,10-anthraquinone (i.e.1,2-dihydroxy-9,10-anthraquinone) [Mateju 1979]; UDPglucose + 1,3-dihydroxy-9,10-anthraquinone -> UDP + 1-hydroxy-3-(beta-D-glucosyloxy)-9,10-anthraquinone (48% of the activity with 1,2-dihydroxy-9,10-anthraquinone) [Mateju 1979]; UDPglucose + 1,8-dihydroxy-9,10-anthraquinone -> UDP + 1-hydroxy-8-(beta-D-glucosyloxy)-9,10-anthraquinone (9% of the activity with 1,2-dihydroxy-9,10-anthraquinone) [Mateju 1979]; UDPglucose + 1-hydroxy-3-methoxy9,10-anthraquinone -> UDP + 3-methoxy-1-(beta-D-glucosyloxy)-9,10-anthraquinone (2% of the activity with 1,2-dihydroxy-9,10-anthraquinone) [Mateju 1979]; UDPglucose + 1-hydroxy-9,10-anthraquinone -> UDP + 1-(beta-D-glucosyloxy)-9,10-anthraquinone (3% of the activity with 1,2-dihydroxy-9,10-anthraquinone) [Mateju 1979]; UDPglucose + 2,6-dihydroxy-9,10-anthraquinone -> UDP + 1-hydroxy-6-(beta-D-glucosyloxy)-9,10-anthraquinone (51% of the activity with 1,2-dihydroxy-9,10-anthraquinone) [Mateju 1979]; UDPglucose + 2-hydroxy-9,10-anthraquinone -> UDP + 2-(beta-D-glucosyloxy)-9,10-anthraquinone (32% of the activity with 1,2-dihydroxy-9,10-anthraquinone) [Mateju 1979]; UDPglucose + 3-hydroxy-1-methoxy-9,10-anthraquinone -> UDP + 1-methoxy-3-(beta-D-glucosyloxy)-9,10-anthraquinone (52% of the activity with 1,2-dihydroxy-9,10-anthraquinone) [Mateju 1979]; UDP-glucose + alizarin -> UDP + 1-hydroxy-2-(beta-D-glucosyloxy)-9,10-anthraquinone [Mateju 1991]
KM in Kitasatospora aureofaciens: 0.0108 mM for UDPglucose (pH 7.4, 30°C) [Mateju 1979]; 0.11 mM for alizarin (pH 7.4, 30°C) [Mateju 1979]
Localisation in Kitasatospora aureofaciens: cytoplasm [Mateju 1979]; cytoplasm (soluble) [Mateju 1991]
Source tissue in Kitasatospora aureofaciens: mycelium [Mateju 1979, Mateju 1991]
pH optimum in Kitasatospora aureofaciens: 7.1 (glucosylation of 1,2-dihydroxy-9,10-anthraquinone) [Mateju 1979]
pH range in Kitasatospora aureofaciens: 6.8-7.6 (about half-maximal activity at pH 6.7 and 7.6) [Mateju 1979]
Temperature optimum in Kitasatospora aureofaciens: 30 °C [Mateju 1979]
Storage in Kitasatospora aureofaciens: -20°C, 2 months [Mateju 1979]
Purification in Kitasatospora aureofaciens: partial [Mateju 1979]
Substrates and products in Kitasatospora aureofaciens BG: UDP-glucose + alizarin -> UDP + 1-hydroxy-2-(beta-D-glucosyloxy)-9,10-anthraquinone [Mateju 1991]

Enzyme: EC 2.4.1.103: alizarin 2-beta-glucosyltransferase.
Class: Transferases > Glycosyltransferases > Hexosyltransferases
Synonyms: glucosyltransferase, uridine diphosphoglucose-alizarin
Protein in Kitasatospora aureofaciens: mutant strain B96 [Mateju 1979]; and strains 84-25, NMG-2, and UV61; mutant strain B96 [Mateju 1991]
Protein in Kitasatospora aureofaciens BG: and strains 84-25, NMG-2, and UV61 [Mateju 1991]

References:
[Mateju 1979] Mateju, J.; Cudlin, J.; Steinerova, N.; Blumauerova, M.; Vanek, Z. Partial purification and properties of glucosyltransferase from Streptomyces aureofaciens (1979), Folia Microbiol. (Praha), 24, 205-210.
[Mateju 1991] Mateju, J.; Nohynek, M. Alizarin glucosyl transferase activity in Streptomyces aureofaciens mutants (1991), Folia Microbiol. (Praha), 36, 314-316.